TRIM10: pathway-derived functional interactions
Reactome functional interaction network. Organism: Homo sapiens.

TRIM10 is acted on by [expression control] GATA1.